Text mining of the figure suggests these Homo sapiens genes: TREM2, CTNNB1, GSK3B

Caption: Overexpression of TREM2 not only inhibits CRC progression by negatively regulating the Wnt/ERK/GSK-3β signaling pathway, but also acts as a β-catenin regulator to inhibit CRC tumor progression by promoting the proteasomal degradation of β-catenin in the cytoplasm and negatively regulating the Wnt/β-catenin signaling pathway
Paper: Mechanisms of TREM2 mediated immunosuppression and regulation of cancer progression. Xia Lei, et al. Front Oncol. 2024;14(NA). PMC11079285, F3
Pathway figure: TREM2 mediated immunosuppression and regulation of cancer progression
